Kinetic measurements of one enzymatic reaction
Apis mellifera: alpha-glucosidase (EC 3.2.1.20), Q17058. Source: Purification and substrate specificity of honeybee, Apis mellifera L., alpha-glucosidase III (PMID 11515546).
  forward direction; rate law Michaelis-Menten; pH 5.5, 35 °C; Vmax 0.01237 g/(s g, kcat/Km(Nigerose) 106 M^-1 s^-1, kcat 4.67 s^-1, concentration(unknown compound) 0.0036 mg/ml, concentration(Nigerose) 0.01 to 0.04 M, Km(Nigerose) 0.044 M
Aspergillus nidulans: alpha-glucosidase (EC 3.2.1.20), agdB (Q9C1S7). Source: Novel alpha-glucosidase from Aspergillus nidulans with strong transglycosylation activity (PMID 11872475).
  forward direction; tissue mycelium; rate law Michaelis-Menten; recombinant; pH 5.5, 45 °C; kcat/Km(Nigerose) 2.7e+04 M^-1 s^-1, Km(Nigerose) 0.00081 M, kcat 22 s^-1
Paecilomyces lilacinus: alpha-glucosidase (EC 3.2.1.20). Source: Purification and characterization of a new type of alpha-glucosidase from Paecilomyces lilacinus that has transglucosylation activity to produce alpha-1,3- and alpha-1,2-linked oligosaccharides (PMID 12619670).
  forward direction; tissue mycelium; rate law Michaelis-Menten; pH 5.5, 50 °C; Km(Nigerose) 0.00014 M, Vmax 0.00091 M s^-1

Reaction: H2O + Nigerose <-> 2 alpha-D-Glucose (SABIO-RK)